Candidate Homo sapiens genes, from OCR of the figure and alias matching: HMGCS1, LDLR, HMGCR, LGR4

Caption: In hepatocytes, Rspo1/3 bind to their receptor LGR4 to promote phosphorylate of AMPKα. The activated AMPKα will further restrain the expression and nuclear translocation of SREBP2, therefore, downregulate transcription of genes related to cholesterol uptake and synthesis, including Ldlr, Hmgcs1 and Hmgcr.
Paper: Rspo1/Rspo3-LGR4 signaling inhibits hepatic cholesterol synthesis through AMPKα-SREBP2 pathway. Shiying Liu, et al. FASEB J. ;34(11):14946-14959. PMC8016451, F8
Pathway figure: Schematic diagram showing the mechanism by which Rspo1/Rspo3-LGR4 signaling inhibits hepatic cholesterol synthesis
